MNXR206939: reaction in the MetaNetX namespace

Reaction: PMF [side 1] + Sitagliptin M4 (N-Carbomyl Glucuronide Conjugate) [side 1] = PMF [side 2] + Sitagliptin M4 (N-Carbomyl Glucuronide Conjugate) [side 2]
Mass and charge balanced. Transport between compartments.

The same reaction in each source database:
- VMH STG_M4t2: h [extracellular] + Sitagliptin M4 (N-Carbomyl Glucuronide Conjugate) [extracellular] => h [cytosol] + Sitagliptin M4 (N-Carbomyl Glucuronide Conjugate) [cytosol]
- VMH STG_M4t2pp: h [periplasm] + Sitagliptin M4 (N-Carbomyl Glucuronide Conjugate) [periplasm] => h [cytosol] + Sitagliptin M4 (N-Carbomyl Glucuronide Conjugate) [cytosol]
